MNXR150690: (6E)-8-hydroxygeraniol:NADP+ oxidoreductase

Reaction: (6E)-8-hydroxygeraniol (MNXM1107746) + NADP(+) (MNXM5) = H(+) (MNXM1) + (6E)-8-oxogeraniol (MNXM733500) + NADPH (MNXM738702)
Mass and charge balanced.
EC numbers: 1.1.1.-; 1.1.1.324 (8-hydroxygeraniol dehydrogenase)

The same reaction in each source database:
- KEGG R09928 ((6E)-8-hydroxygeraniol:NADP+ oxidoreductase): (6E)-8-Hydroxygeraniol + NADP+ <=> (6E)-8-Oxogeraniol + NADPH + H+
- MetaCyc RXN-9368: (6E)-8-hydroxygeraniol + NADP+ => (6E)-8-oxogeraniol + NADPH + H+
- Rhea 32603: (6E)-8-hydroxygeraniol + NADP(+) = (6E)-8-oxogeraniol + NADPH + H(+)
- SABIO-RK 12977: H+ + NADPH + 10-Oxogeraniol = NADP+ + 10-Hydroxygeraniol
- ModelSEED rxn16768 ((6E)-8-hydroxygeraniol:NADP+ oxidoreductase; R09928): NADP + 8-Hydroxygeraniol = NADPH + H+ + (6E)-8-oxogeraniol
